A biosynthetic gene cluster
Organism: Streptomyces sp. DASNCL29 (NCBI taxon 2583819)
Biosynthetic class: PKS
Locus: VCNB01000001.1, positions 914857-1009902. Evidence linking the locus to the compound: Enzymatic assays
Annotation: completeness unknown, quality questionable.

Genes, in cluster order
- FGK60_03725 (TMU97084.1; 225 aa, + strand): hypothetical protein
- FGK60_03730 (285 aa, + strand): polyketide synthase. predicted role: biosynthetic, additional; domain order PKS_Docking_Nterm - PKS_KS(Modular-KS)
- FGK60_03735 (134 aa, + strand): hypothetical protein. predicted role: biosynthetic, additional; domains tra_KS, PKS_KS, ene_KS, mod_KS, hyb_KS, itr_KS
- FGK60_03740 (1559 aa, + strand): SDR family NAD(P)-dependent oxidoreductase. predicted role: biosynthetic; domain order PKS_KR - PKS_PP - PKS_KS(Modular-KS) - PKS_AT
- FGK60_03745 (TMU97085.1; 155 aa, + strand): SDR family NAD(P)-dependent oxidoreductase. domain order PKS_KR
- FGK60_03750 (62 aa, + strand): KR domain-containing protein
- FGK60_03755 (39 aa, + strand): KR domain-containing protein
- FGK60_03760 (140 aa, + strand): hypothetical protein. predicted role: biosynthetic, additional; domain order ACP
- FGK60_03765 (460 aa, + strand): polyketide synthase. predicted role: biosynthetic, additional; domain order PKS_KS(Modular-KS)
- FGK60_03770 (TMU97086.1; 65 aa, - strand): hypothetical protein
- FGK60_03775 (TMU97087.1; 499 aa, + strand): acyltransferase domain-containing protein. predicted role: biosynthetic, additional; domain order PKS_AT
- FGK60_03780 (TMU97088.1; 637 aa, + strand): SDR family NAD(P)-dependent oxidoreductase. predicted role: biosynthetic, additional; domain order PKS_KR - PKS_PP - PKS_Docking_Cterm
- FGK60_03785 (TMU97089.1; 2207 aa, + strand): SDR family NAD(P)-dependent oxidoreductase. predicted role: biosynthetic; domain order PKS_Docking_Nterm - PKS_KS(Modular-KS) - PKS_AT - PKS_DH - PKS_ER - PKS_KR - ACP - PKS_Docking_Cterm
- FGK60_03790 (TMU97090.1; 1940 aa, + strand): SDR family NAD(P)-dependent oxidoreductase. predicted role: biosynthetic; domain order PKS_Docking_Nterm - PKS_KS(Modular-KS) - PKS_AT - PKS_DH - PKS_KR - PKS_PP - PKS_Docking_Cterm
- FGK60_03795 (TMU97091.1; 145 aa, + strand): nuclear transport factor 2
- FGK60_03800 (TMU97092.1; 155 aa, + strand): hypothetical protein
- FGK60_03805 (TMU97093.1; 476 aa, + strand): FAD-dependent oxidoreductase. predicted role: biosynthetic, additional
- FGK60_03810 (TMU97094.1; 1288 aa, + strand): SDR family NAD(P)-dependent oxidoreductase. predicted role: biosynthetic; domain order PKS_Docking_Nterm - PKS_KS(Modular-KS) - PKS_KR
- FGK60_03815 (TMU97095.1; 136 aa, + strand): phosphopantetheine-binding protein. predicted role: biosynthetic, additional; domain order PKS_PP
- FGK60_03820 (TMU97096.1; 419 aa, - strand): cytochrome P450. predicted role: biosynthetic, additional; domains p450
- FGK60_03825 (TMU97097.1; 284 aa, + strand): alpha/beta hydrolase. predicted role: biosynthetic, additional; domains PF00561, Abhydrolase_6
- FGK60_03830 (118 aa, + strand): ABC transporter permease. predicted role: transport
- FGK60_03835 (200 aa, + strand): hypothetical protein
- FGK60_03840 (TMU97098.1; 1673 aa, - strand): acyltransferase domain-containing protein. predicted role: biosynthetic; domain order PKS_Docking_Nterm - PKS_KS(Modular-KS) - PKS_AT - PKS_KR - PKS_PP - PKS_Docking_Cterm
- FGK60_03845 (TMU97099.1; 4051 aa, - strand): SDR family NAD(P)-dependent oxidoreductase. predicted role: biosynthetic; domain order PKS_Docking_Nterm - PKS_KS(Modular-KS) - PKS_AT - PKS_DH - PKS_KR - ACP - PKS_KS(Modular-KS) - PKS_AT - PKS_DH - PKS_ER - PKS_KR - ACP - PKS_Docking_Cterm
- FGK60_03850 (TMU97100.1; 4121 aa, - strand): SDR family NAD(P)-dependent oxidoreductase. predicted role: biosynthetic; domain order PKS_Docking_Nterm - PKS_KS(Modular-KS) - PKS_AT - PKS_DH - PKS_KR - ACP - PKS_KS(Modular-KS) - PKS_AT - PKS_DH - PKS_ER - PKS_KR - PKS_PP - PKS_Docking_Cterm
- FGK60_03855 (TMU97101.1; 4049 aa, - strand): SDR family NAD(P)-dependent oxidoreductase. predicted role: biosynthetic; domain order PKS_Docking_Nterm - PKS_KS(Modular-KS) - PKS_AT - PKS_DH - PKS_KR - ACP - PKS_KS(Modular-KS) - PKS_AT - PKS_DH - PKS_ER - PKS_KR - PKS_PP - PKS_Docking_Cterm
- FGK60_03860 (TMU97102.1; 2246 aa, - strand): SDR family NAD(P)-dependent oxidoreductase. predicted role: biosynthetic; domain order PKS_Docking_Nterm - PKS_KS(Modular-KS) - PKS_AT - PKS_DH - PKS_ER - PKS_KR - ACP - PKS_Docking_Cterm
- FGK60_03865 (TMV00153.1; 2429 aa, - strand): acyltransferase domain-containing protein. predicted role: biosynthetic; domain order PKS_KS(Modular-KS) - PKS_AT - PKS_PP - PKS_KS(Modular-KS) - PKS_AT - PKS_DH - ACP
- FGK60_03870 (TMU97103.1; 270 aa, + strand): methyltransferase domain-containing protein. predicted role: biosynthetic, additional; domain order oMT

References: PMID 35514935, doi:10.1093/jac/dki470, doi:10.1134/s0006297917080089, doi:10.1039/d0ra05137c, PMID 27795709, doi:10.1016/j.antiviral.2010.10.001

This cluster makes nigericin (MIBiG BGC0002038).

Compounds
- nigericin: SMILES C[C@H]1CC[C@@H](O[C@H]1[C@@H](C)C(=O)O)C[C@@H]2C[C@H]([C@H]([C@@]3(O2)[C@@H](C[C@@](O3)(C)[C@H]4CC[C@@](O4)(C)[C@H]5[C@H](C[C@@H](O5)[C@@H]6[C@H](C[C@H]([C@@](O6)(CO)O)C)C)C)C)C)OC; bioactivity: antiprotozoal at 0.4 nanomolar, cytotoxic, antibacterial at 0.5 µg/mL, antiviral at 0.2 micromolar; database ids npatlas:NPA001792